iSDY_1059: Transport; Inner Membrane
Organism: Shigella dysenteriae Sd197
18 reactions.

- Citrate [periplasm] + Succinate [cytosol] → Citrate [cytosol] + Succinate [periplasm]. Citrate transport via succinate antiport (periplasm), no gene assigned.
- Butyrate (n-C4:0) [periplasm] + H+ [periplasm] ⇌ Butyrate (n-C4:0) [cytosol] + H+ [cytosol]. Butyrate transport via proton symport, reversible (periplasm), no gene assigned.
- H+ [periplasm] + Psicoselysine [periplasm] → H+ [cytosol] + Psicoselysine [cytosol]. Psicoselysine transport via proton symport (periplasm), no gene assigned.
- 3-(3-hydroxy-phenyl)propionate [periplasm] + H+ [periplasm] ⇌ 3-(3-hydroxy-phenyl)propionate [cytosol] + H+ [cytosol]. 3-(3-hydroxyphenyl)propionate transport via proton symport, reversible (periplasm), no gene assigned.
- Cytosine [periplasm] + H+ [periplasm] → Cytosine [cytosol] + H+ [cytosol]. Cytosine transport in via proton symport (periplasm), no gene assigned.
- D-Galactonate [periplasm] + H+ [periplasm] → D-Galactonate [cytosol] + H+ [cytosol]. D-galactonate transport via proton symport (periplasm), no gene assigned.
- 2(alpha-D-Mannosyl)-D-glycerate [periplasm] + Phosphoenolpyruvate [cytosol] → 2(alpha-D-Mannosyl-6-phosphate)-D-glycerate [cytosol] + Pyruvate [cytosol]. 2-O-alpha-mannosyl-D-glycerate transport via PEP:Pyr PTS (periplasm), no gene assigned.
- H+ [periplasm] + L-Xylulose [periplasm] → H+ [cytosol] + L-Xylulose [cytosol]. L-xylulose transport in via proton symport (periplasm), no gene assigned.
- D-Allose [periplasm] + ATP [cytosol] + H2O [cytosol] → ADP [cytosol] + D-Allose [cytosol] + H+ [cytosol] + Phosphate [cytosol]. D-allose transport via ABC system (periplasm), no gene assigned.
- H+ [periplasm] + S-Methyl-L-methionine [periplasm] → H+ [cytosol] + S-Methyl-L-methionine [cytosol]. S-methylmethionine permease (periplasm), no gene assigned.
- Cyanate [periplasm] + H+ [periplasm] → Cyanate [cytosol] + H+ [cytosol]. Cyanate transport via proton symport (periplasm), no gene assigned.
- Acetoacetate [periplasm] + H+ [periplasm] ⇌ Acetoacetate [cytosol] + H+ [cytosol]. Acetoacetate transport via proton symport  (periplasm), no gene assigned.
- Cytidine [periplasm] + H+ [periplasm] ⇌ Cytidine [cytosol] + H+ [cytosol]. Cytidine transport in via proton symport (periplasm), no gene assigned.
- H+ [periplasm] + Xanthosine [periplasm] ⇌ H+ [cytosol] + Xanthosine [cytosol]. Xanthosine transport via proton symport (periplasm), no gene assigned.
- H+ [periplasm] + L-Idonate [periplasm] ⇌ H+ [cytosol] + L-Idonate [cytosol]. L-idonate transport via proton symport, reversible (periplasm) (EC 3.6.3), no gene assigned.
- 5-Dehydro-D-gluconate [periplasm] + H+ [periplasm] ⇌ 5-Dehydro-D-gluconate [cytosol] + H+ [cytosol]. 5-Dehydro-D-gluconate transport via proton symport, reversible (periplasm), no gene assigned.
- H+ [periplasm] + Uridine [periplasm] ⇌ H+ [cytosol] + Uridine [cytosol]. Uridine transport in via proton symport (periplasm), no gene assigned.
- 3-hydroxycinnamic acid [periplasm] + H+ [periplasm] ⇌ 3-hydroxycinnamic acid [cytosol] + H+ [cytosol]. 3-hydroxycinnamic acid transport via proton symport, reversible (periplasm), no gene assigned.